BioModels BIOMD0000000494: Roblitz2013 - Menstrual Cycle following GnRH analogue administration

Organism: Mammalia
Publication: PMID 23206386
Annotated as: GO:0042698, GO:0097210, EFO:0001265, DOID:1100

Roblitz2013 - Menstrual Cycle following GnRH analogue administration
The model describes the menstrual cycle feedback mechanisms. GnRH, FSH, LH, E2, P4, inbibins A and B, and follicular development are modelled. The model predicts hormonal changes following GnRH analogue administration. Simulation results agree with measurements of hormone blood concentrations. The model gives insight into mechanisms underlying gonadotropin supression.
This model is described in the article:
A mathematical model of the human menstrual cycle for the administration of GnRH analogues.
Röblitz S, Stötzel C, Deuflhard P, Jones HM, Azulay DO, van der Graaf PH, Martin SW.
J. Theor. Biol. 2013 Mar; 321: 8-27
Abstract:
The paper presents a differential equation model for the feedback mechanisms between gonadotropin-releasing hormone (GnRH), follicle-stimulating hormone (FSH), luteinizing hormone (LH), development of follicles and corpus luteum, and the production of estradiol (E2), progesterone (P4), inhibin A (IhA), and inhibin B (IhB) during the female menstrual cycle. Compared to earlier human cycle models, there are three important differences: The model presented here (a) does not involve any delay equations, (b) is based on a deterministic modeling of the GnRH pulse pattern, and (c) contains less differential equations and less parameters. These differences allow for a faster simulation and parameter identification. The focus is on modeling GnRH-receptor binding, in particular, by inclusion of a pharmacokinetic/pharmacodynamic (PK/PD) model for a GnRH agonist, Nafarelin, and a GnRH antagonist, Cetrorelix, into the menstrual cycle model. The final mathematical model describes the hormone profiles (LH, FSH, P4, E2) throughout the menstrual cycle of 12 healthy women. It correctly predicts hormonal changes following single and multiple dose administration of Nafarelin or Cetrorelix at different stages in the cycle.

Compartments: default (size 1) BTO:0000083

Species
- AF1: unknown; initial 2.26; BTO:0000389
- AF2: unknown; initial 19.92; BTO:0000389
- E2: unknown; initial 45; CHEBI:16469; BTO:0000089
- FSH_R: complex; initial 0.662; UniProt P23945 FSHR; UniProt P01215 CGA
- FSH_bld: unknown; initial 4.1; UniProt P01215 CGA; BTO:0000089
- FSH_pit: unknown; initial 48627.2; BTO:0001073; UniProt P01215 CGA
- GnRH: protein; initial 0.00326; UniProt P01148 GNRH1
- GnRH_R-a: symbol GnRH_R_a; complex; initial 1.447e-05; UniProt P30968 GNRHR
- GnRH_R-i: symbol GnRH_R_i; complex; initial 1.294e-05; UniProt P30968 GNRHR
- InhA: unknown; initial 1.07; UniProt P08476 INHBA; BTO:0000089
- InhA_delay: unknown; initial 86.84; UniProt P08476 INHBA
- InhB: unknown; initial 52.18; UniProt P09529 INHBB; BTO:0000089
- LH_Pit: unknown; initial 261119; UniProt P01229 LHB; BTO:0001073
- LH_R: complex; initial 0.263; UniProt P22888 LHCGR; UniProt P01229 LHB
- LH_bld: unknown; initial 2.667; BTO:0000089; UniProt P01229 LHB
- Lut1: unknown; initial 2.762e-05; BTO:0000292
- Lut2: unknown; initial 0.0003772; BTO:0000292
- Lut3: unknown; initial 0.00334; BTO:0000292
- Lut4: unknown; initial 0.01385; BTO:0000292
- OvF: unknown; initial 7.652e-19; GO:0003003
- P4: unknown; initial 2.41; CHEBI:17026; BTO:0000089
- PrF: unknown; initial 0.244; GO:0003003
- R_FSH: protein; initial 6.341; UniProt P23945 FSHR
- R_FSH_des: protein; initial 1.497; GO:0031623; UniProt P23945 FSHR
- R_Foll: protein; initial 0.119
- R_GnRH-a: symbol R_GnRH_a; protein; initial 0.00928; UniProt P30968 GNRHR
- R_GnRH-i: symbol R_GnRH_i; protein; initial 0.0009409; UniProt P30968 GNRHR
- R_LH: protein; initial 8.41; UniProt P22888 LHCGR
- R_LH_des: protein; initial 0.699; UniProt P22888 LHCGR; GO:0031623
- csa1_degraded: degraded; initial 1; fixed
- s33: degraded; initial 1; fixed
- s38: degraded; initial 1; fixed
- s62: degraded; initial 1; fixed
- s64: degraded; initial 1; fixed
- s66: degraded; initial 1; fixed
- s67: degraded; initial 1; fixed
- s69: degraded; initial 1; fixed
- s71: degraded; initial 1; fixed
- s72: degraded; initial 1; fixed
- s74: degraded; initial 1; fixed
- s76: degraded; initial 1; fixed
- s78: degraded; initial 1; fixed
- s82: degraded; initial 1; fixed
- s85: degraded; initial 1; fixed
- s87: degraded; initial 1; fixed
- s92: degraded; initial 1; fixed
- s93: degraded; initial 1; fixed
- s94: degraded; initial 1; fixed
- s95: degraded; initial 1; fixed
- sa1_degraded: degraded; initial 1; fixed
- sa28_degraded: degraded; initial 1; fixed
- sa31_degraded: degraded; initial 1; fixed
- sa35_degraded: degraded; initial 1; fixed
- sa3_degraded: degraded; initial 1; fixed
- sa52_degraded: degraded; initial 1; fixed
- sa53_degraded: degraded; initial 1; fixed
- sa61_degraded: degraded; initial 1; fixed
- sa75_degraded: degraded; initial 1; fixed
- sa78_degraded: degraded; initial 1; fixed
- sa86_degraded: degraded; initial 1; fixed
- Sc1: unknown; initial 1.098e-08
- Sc2: unknown; initial 2.171e-06
- AF3: unknown; initial 0.504; BTO:0000389
- AF4: unknown; initial 1.604e-05; BTO:0000389
- Ago_c: protein; initial 0; CHEBI:63533. GnRH agonist in central compartment
- Ago_d: protein; initial 0; CHEBI:63533. GnRH agonist in dosing compartment
- s102: degraded; initial 1; fixed
- s106: degraded; initial 1; fixed
- s108: degraded; initial 1; fixed
- s107: degraded; initial 1; fixed
- Ago_R-i: symbol Ago_R_i; complex; initial 0; CHEBI:63533; UniProt P30968 GNRHR
- Ago_R-a: symbol Ago_R_a; complex; initial 0; CHEBI:63533; UniProt P30968 GNRHR
- Ant_d: protein; initial 0; CHEBI:59229. GnRH antagonist in dosing compartment
- Ant_c: protein; initial 0; CHEBI:59229. GnRH antagonist in central compartment
- Ant_p: protein; initial 0; CHEBI:59229. GnRH antagonist in peripheral compartment
- Ant_R: complex; initial 0; CHEBI:59229; UniProt P30968 GNRHR
- s113: degraded; initial 0
- s114: degraded; initial 0
- s115: degraded; initial 0
- s116: degraded; initial 0

Reactions
1. re2: GnRH_R-a => GnRH_R-i
   modifier: GnRH_R-a
   rate = default * function_1(GnRH_R_a, default, p309)
2. re3: GnRH_R-i => GnRH_R-a
   modifier: GnRH_R-i
   rate = default * function_2(GnRH_R_i, default, p310)
3. re4: R_GnRH-i => R_GnRH-a
   modifier: R_GnRH-i
   rate = default * function_3(R_GnRH_i, default, p307)
4. re5: R_GnRH-a => R_GnRH-i
   modifier: R_GnRH-a
   rate = default * function_4(R_GnRH_a, default, p306)
5. re6: GnRH_R-i => R_GnRH-i
   modifier: GnRH_R-i
   rate = default * function_5(GnRH_R_i, default, p305)
6. re8 (heterodimer association): GnRH + R_GnRH-a => GnRH_R-a
   modifiers: GnRH, R_GnRH-a
   rate = default * function_6(GnRH, R_GnRH_a, default, p302)
7. re11: R_GnRH-i => sa1_degraded
   modifier: R_GnRH-i
   rate = default * function_7(R_GnRH_i, default, p308)
8. re15 (dissociation): GnRH_R-a => GnRH + R_GnRH-a
   modifier: GnRH_R-a
   rate = default * function_8(GnRH_R_a, default, p303)
9. re24: GnRH => sa3_degraded
   modifier: GnRH
   rate = default * function_9(GnRH, default, p300)
10. re25: s33 => LH_Pit
   stimulators: E2
   inhibitors: P4
   rate = default * function_10(E2, P4, default, facE2, facP4, p1, p2, p3, p4, p6, p7)
11. re26: s38 => FSH_pit
   inhibitors: InhA_delay, InhB
   rate = default * function_11(InhA_delay, InhB, default, freq, p11, p13, p21, p22, p23, p24, p25)
12. re28: LH_Pit => s92
   stimulators: GnRH_R-a, Ago_R-a
   modifier: LH_Pit
   rate = default * function_12(Ago_R_a, GnRH_R_a, LH_Pit, default, p16, p5, p8, p9)
13. re29: FSH_pit => s94
   stimulators: GnRH_R-a, Ago_R-a
   modifier: FSH_pit
   rate = default * function_13(Ago_R_a, FSH_pit, GnRH_R_a, default, p17, p18, p20, p28)
14. re35 (heterodimer association): LH_bld + R_LH => LH_R
   modifiers: LH_bld, R_LH
   rate = default * function_14(LH_bld, R_LH, default, facLH, p230)
15. re36: LH_R => R_LH_des
   modifier: LH_R
   rate = default * function_15(LH_R, default, p234)
16. re37: R_LH_des => R_LH
   modifier: R_LH_des
   rate = default * function_16(R_LH_des, default, p232)
17. re38: LH_bld => sa28_degraded
   modifier: LH_bld
   rate = default * function_17(LH_bld, default, p231)
18. re39: FSH_R => R_FSH_des
   modifier: FSH_R
   rate = default * function_18(FSH_R, default, p244)
19. re40: R_FSH_des => R_FSH
   modifier: R_FSH_des
   rate = default * function_19(R_FSH_des, default, p242)
20. re42: AF1 => AF2
   stimulators: FSH_R
   modifier: AF1
   rate = default * function_20(AF1, FSH_R, default, p50)
21. re43: s62 => AF1
   stimulators: FSH_R
   rate = default * function_21(FSH_R, default, p47, p48, p49)
22. re44: AF2 => AF3
   stimulators: LH_R, R_Foll
   modifier: AF2
   rate = default * function_22(AF2, LH_R, R_Foll, default, p46, p51, p52)
23. re45: AF3 => AF4
   stimulators: R_Foll, LH_R
   modifier: AF3
   rate = default * function_23(AF3, LH_R, R_Foll, default, p32, p43, p52)
24. re46: AF4 => PrF
   stimulators: LH_R, R_Foll
   modifier: AF4
   rate = default * function_24(AF4, LH_R, R_Foll, default, p34, p52)
25. re49: Sc1 => Sc2
   modifier: Sc1
   rate = default * function_25(Sc1, default, p37)
26. re50: Sc2 => Lut1
   modifier: Sc2
   rate = default * function_26(Sc2, default, p38)
27. re51: Lut1 => Lut2
   stimulators: GnRH_R-a, Ago_R-a
   modifier: Lut1
   rate = default * function_27(Ago_R_a, GnRH_R_a, Lut1, default, p39, p80, p83, p84)
28. re52: Lut2 => Lut3
   stimulators: GnRH_R-a, Ago_R-a
   modifier: Lut2
   rate = default * function_28(Ago_R_a, GnRH_R_a, Lut2, default, p40, p80, p83, p84)
29. re53: Lut3 => Lut4
   stimulators: GnRH_R-a, Ago_R-a
   modifier: Lut3
   rate = default * function_29(Ago_R_a, GnRH_R_a, Lut3, default, p41, p80, p83, p84)
30. re54: s64 => R_Foll
   stimulators: FSH_bld
   rate = default * function_30(FSH_bld, default, p90, p91, p94)
31. re56: R_Foll => sa61_degraded
   stimulators: P4
   modifier: R_Foll
   rate = default * function_31(P4, R_Foll, default, facP4, p92, p93, p95)
32. re57: s66 => AF3
   stimulators: FSH_R, AF3
   rate = default * function_32(AF3, FSH_R, default, p31, p55)
33. re58: s67 => AF4
   stimulators: LH_R, AF4
   rate = default * function_33(AF4, LH_R, default, p33, p44, p52, p55)
34. re59: PrF => sa52_degraded
   stimulators: R_Foll, LH_R
   modifier: PrF
   rate = default * function_34(LH_R, PrF, R_Foll, default, p35, p45, p52)
35. re60: s69 => OvF
   stimulators: R_Foll, LH_R, PrF
   rate = default * function_35(LH_R, PrF, R_Foll, default, p27, p45, p52, p53, p54)
36. re61: OvF => sa53_degraded
   modifier: OvF
   rate = default * function_36(OvF, default, p36)
37. re62: s71 => Sc1
   stimulators: OvF
   rate = default * function_37(OvF, default, p26, p56, p57)
38. re64: Lut4 => s72
   stimulators: GnRH_R-a, Ago_R-a
   modifier: Lut4
   rate = default * function_38(Ago_R_a, GnRH_R_a, Lut4, default, p42, p80, p83, p84)
39. re65: s74 => E2
   stimulators: AF3, AF4, Lut1, Lut4, AF2, PrF, LH_bld
   rate = default * function_39(AF2, AF3, AF4, LH_bld, Lut1, Lut4, PrF, default, facE2, p152, p158, p159, p160, p161, p164, p165)
40. re66: E2 => sa75_degraded
   modifier: E2
   rate = default * function_40(E2, default, p154)
41. re67: s76 => P4
   stimulators: Lut4
   rate = default * function_41(Lut4, default, facP4, p166, p167)
42. re69: s78 => InhA
   stimulators: PrF, Sc1, Lut1, Lut2, Lut3, Lut4
   rate = default * function_42(Lut1, Lut2, Lut3, Lut4, PrF, Sc1, default, p168, p169, p170, p171, p172, p177, p178)
43. re71: P4 => sa78_degraded
   modifier: P4
   rate = default * function_43(P4, default, p155)
44. re72: s82 => InhB
   stimulators: AF2, Sc2
   rate = default * function_44(AF2, Sc2, default, p173, p174, p175)
45. re73: InhB => sa86_degraded
   modifier: InhB
   rate = default * function_45(InhB, default, p157)
46. re74: InhA_delay => sa35_degraded
   modifier: InhA_delay
   rate = default * function_46(InhA_delay, default, p30)
47. re75: s85 => R_GnRH-i
   rate = default * function_47(default, p311)
48. re76: GnRH_R-i => csa1_degraded
   modifier: GnRH_R-i
   rate = default * function_48(GnRH_R_i, default, p304)
49. re78: s87 => GnRH
   stimulator: E2
   inhibitor: P4
   rate = default * function_49(default, freq, mass)
50. re82: FSH_bld => sa31_degraded
   modifier: FSH_bld
   rate = default * function_50(FSH_bld, default, p241)
51. re83: s93 => LH_bld
   stimulators: GnRH_R-a, LH_Pit, Ago_R-a
   rate = default * function_51(Ago_R_a, GnRH_R_a, LH_Pit, default, facLH, p12, p16, p5, p8, p9)
52. re84: s95 => FSH_bld
   stimulators: GnRH_R-a, FSH_pit, Ago_R-a
   rate = default * function_52(Ago_R_a, FSH_pit, GnRH_R_a, default, facFSH, p12, p17, p18, p20, p28)
53. re85 (heterodimer association): FSH_bld + R_FSH => FSH_R
   modifiers: FSH_bld, R_FSH
   rate = default * function_53(FSH_bld, R_FSH, default, facFSH, p240)
54. re87: InhA => InhA_delay
   modifier: InhA
   rate = default * function_54(InhA, default, p156)
55. re90: Ago_c => s102
   modifier: Ago_c
   rate = default * function_55(Ago_c, default, p275)
56. re93: Ago_R-a => Ago_R-i
   modifier: Ago_R-a
   rate = default * function_56(Ago_R_a, default, p319)
57. re94: Ago_R-i => Ago_R-a
   modifier: Ago_R-i
   rate = default * function_57(Ago_R_i, default, p320)
58. re95: Ago_R-i => s106
   modifier: Ago_R-i
   rate = default * function_58(Ago_R_i, default, p314)
59. re97 (heterodimer association): R_GnRH-a + Ago_c => Ago_R-a
   modifiers: Ago_c, R_GnRH-a
   rate = default * function_59(Ago_c, R_GnRH_a, default, p312)
60. re98 (dissociation): Ago_R-a => Ago_c + R_GnRH-a
   modifier: Ago_R-a
   rate = default * function_60(Ago_R_a, default, p313)
61. re99: Ago_R-i => R_GnRH-i
   modifier: Ago_R-i
   rate = default * function_61(Ago_R_i, default, p315)
62. re100: Ago_d => s107
   modifier: Ago_d
   rate = default * function_62(Ago_d, default, p274)
63. re101: s108 => Ago_c
   stimulators: Ago_d
   rate = default * function_63(Ago_d, default, p273, p274)
64. re102: Ant_d => s113
   modifier: Ant_d
   rate = default * function_64(Ant_d, default, p474)
65. re103: s114 => Ant_c
   stimulators: Ant_d
   rate = default * function_65(Ant_d, default, p473, p474)
66. re104: Ant_c => s115
   modifier: Ant_c
   rate = default * function_66(Ant_c, default, p475)
67. re105 (dissociation): Ant_R => R_GnRH-a + Ant_c
   modifier: Ant_R
   rate = default * function_67(Ant_R, default, p513)
68. re106 (heterodimer association): R_GnRH-a + Ant_c => Ant_R
   modifiers: Ant_c, R_GnRH-a
   rate = default * function_68(Ant_c, R_GnRH_a, default, p512)
69. re107: Ant_R => s116
   modifier: Ant_R
   rate = default * function_69(Ant_R, default, p514)
70. re108: Ant_c => Ant_p
   modifier: Ant_c
   rate = default * function_70(Ant_c, default, p476)
71. re109: Ant_p => Ant_c
   modifier: Ant_p
   rate = default * function_71(Ant_p, default, p477)

Rules and equations
- freq = p202 / (1 + (P4 * p201 * default / p7 / (p203 * facP4))^p204) * (1 + p201 * (E2 * p201 * default / p7 / (p205 * facE2))^p206 / (1 + (E2 * p201 * default / p7 / (p205 * facE2))^p206))
- mass = p301 * ((E2 * p201 * default / p7 / (p208 * facE2))^p209 / (1 + (E2 * p201 * default / p7 / (p208 * facE2))^p209) + 1 / (1 + (E2 * p201 * default / p7 / (p210 * facE2))^p211))

Functions
- function_1(GnRH_R_a, default, p309) = p309 * GnRH_R_a * default / default
- function_2(GnRH_R_i, default, p310) = p310 * GnRH_R_i * default / default
- function_3(R_GnRH_i, default, p307) = p307 * R_GnRH_i * default / default
- function_4(R_GnRH_a, default, p306) = p306 * R_GnRH_a * default / default
- function_5(GnRH_R_i, default, p305) = p305 * GnRH_R_i * default / default
- function_6(GnRH, R_GnRH_a, default, p302) = p302 * GnRH * default * R_GnRH_a * default / default
- function_7(R_GnRH_i, default, p308) = p308 * R_GnRH_i * default / default
- function_8(GnRH_R_a, default, p303) = p303 * GnRH_R_a * default / default
- function_9(GnRH, default, p300) = p300 * GnRH * default / default
- function_10(E2, P4, default, facE2, facP4, p1, p2, p3, p4, p6, p7) = (p1 + p2 * (E2 * default / (p3 * facE2))^p6 / (1 + (E2 * default / (p3 * facE2))^p6)) / (1 + (P4 * default / (p4 * facP4))^p7) / default
- function_11(InhA_delay, InhB, default, freq, p11, p13, p21, p22, p23, p24, p25) = p21 / (1 + (InhA_delay * default / p22)^p24 + (InhB * default / p23)^p25) * 1 / (1 + (freq / p11)^p13) / default
- function_12(Ago_R_a, GnRH_R_a, LH_Pit, default, p16, p5, p8, p9) = (p16 + p5 * ((GnRH_R_a * default + Ago_R_a * default) / p8)^p9 / (1 + ((GnRH_R_a * default + Ago_R_a * default) / p8)^p9)) * LH_Pit * default / default
- function_13(Ago_R_a, FSH_pit, GnRH_R_a, default, p17, p18, p20, p28) = (p17 + p28 * ((GnRH_R_a * default + Ago_R_a * default) / p18)^p20 / (1 + ((GnRH_R_a * default + Ago_R_a * default) / p18)^p20)) * FSH_pit * default / default
- function_14(LH_bld, R_LH, default, facLH, p230) = p230 / facLH * LH_bld * default * R_LH * default / default
- function_15(LH_R, default, p234) = p234 * LH_R * default / default
- function_16(R_LH_des, default, p232) = p232 * R_LH_des * default / default
- function_17(LH_bld, default, p231) = p231 * LH_bld * default / default
- function_18(FSH_R, default, p244) = p244 * FSH_R * default / default
- function_19(R_FSH_des, default, p242) = p242 * R_FSH_des * default / default
- function_20(AF1, FSH_R, default, p50) = p50 * FSH_R * default * AF1 * default / default
- function_21(FSH_R, default, p47, p48, p49) = p49 * (FSH_R * default / p48)^p47 / (1 + (FSH_R * default / p48)^p47) / default
- function_22(AF2, LH_R, R_Foll, default, p46, p51, p52) = p51 * (LH_R * default / p52)^p46 * R_Foll * default * AF2 * default / default
- function_23(AF3, LH_R, R_Foll, default, p32, p43, p52) = p32 * (LH_R * default / p52)^p43 * R_Foll * default * AF3 * default / default
- function_24(AF4, LH_R, R_Foll, default, p34, p52) = p34 * LH_R * default / p52 * R_Foll * default * AF4 * default / default
- function_25(Sc1, default, p37) = p37 * Sc1 * default / default
- function_26(Sc2, default, p38) = p38 * Sc2 * default / default
- function_27(Ago_R_a, GnRH_R_a, Lut1, default, p39, p80, p83, p84) = p39 * (1 + p80 * ((GnRH_R_a * default + Ago_R_a * default) / p83)^p84 / (1 + ((GnRH_R_a * default + Ago_R_a * default) / p83)^p84)) * Lut1 * default / default
- function_28(Ago_R_a, GnRH_R_a, Lut2, default, p40, p80, p83, p84) = p40 * (1 + p80 * ((GnRH_R_a * default + Ago_R_a * default) / p83)^p84 / (1 + ((GnRH_R_a * default + Ago_R_a * default) / p83)^p84)) * Lut2 * default / default
- function_29(Ago_R_a, GnRH_R_a, Lut3, default, p41, p80, p83, p84) = p41 * (1 + p80 * ((GnRH_R_a * default + Ago_R_a * default) / p83)^p84 / (1 + ((GnRH_R_a * default + Ago_R_a * default) / p83)^p84)) * Lut3 * default / default
- function_30(FSH_bld, default, p90, p91, p94) = p94 * (FSH_bld * default / p90)^p91 / (1 + (FSH_bld * default / p90)^p91) / default
- function_31(P4, R_Foll, default, facP4, p92, p93, p95) = p95 * (P4 * default / (p92 * facP4))^p93 / (1 + (P4 * default / (p92 * facP4))^p93) * R_Foll * default / default
- function_32(AF3, FSH_R, default, p31, p55) = p31 * FSH_R * default * AF3 * default * (1 - AF3 * default / p55) / default
- function_33(AF4, LH_R, default, p33, p44, p52, p55) = p33 * (LH_R * default / p52)^p44 * AF4 * default * (1 - AF4 * default / p55) / default
- function_34(LH_R, PrF, R_Foll, default, p35, p45, p52) = p35 * (LH_R * default / p52)^p45 * R_Foll * default * PrF * default / default
- function_35(LH_R, PrF, R_Foll, default, p27, p45, p52, p53, p54) = p27 * R_Foll * default * (LH_R * default / p52)^p45 * (PrF * default / p53)^p54 / (1 + (PrF * default / p53)^p54) / default
- function_36(OvF, default, p36) = p36 * OvF * default / default
- function_37(OvF, default, p26, p56, p57) = p26 * (OvF * default / p56)^p57 / (1 + (OvF * default / p56)^p57) / default
- function_39(AF2, AF3, AF4, LH_bld, Lut1, Lut4, PrF, default, facE2, p152, p158, p159, p160, p161, p164, p165) = facE2 * (p158 + p152 * AF2 * default + p159 * AF3 * default * LH_bld * default + p160 * AF4 * default + p161 * PrF * default * LH_bld * default + p164 * Lut1 * default + p165 * Lut4 * default) / default
- function_38(Ago_R_a, GnRH_R_a, Lut4, default, p42, p80, p83, p84) = p42 * (1 + p80 * ((GnRH_R_a * default + Ago_R_a * default) / p83)^p84 / (1 + ((GnRH_R_a * default + Ago_R_a * default) / p83)^p84)) * Lut4 * default / default
- function_40(E2, default, p154) = p154 * E2 * default / default
- function_41(Lut4, default, facP4, p166, p167) = facP4 * (p166 + p167 * Lut4 * default) / default
- function_42(Lut1, Lut2, Lut3, Lut4, PrF, Sc1, default, p168, p169, p170, p171, p172, p177, p178) = (p168 + p169 * PrF * default + p177 * Sc1 * default + p178 * Lut1 * default + p170 * Lut2 * default + p171 * Lut3 * default + p172 * Lut4 * default) / default
- function_43(P4, default, p155) = p155 * P4 * default / default
- function_44(AF2, Sc2, default, p173, p174, p175) = (p173 + p174 * AF2 * default + p175 * Sc2 * default) / default
- function_45(InhB, default, p157) = p157 * InhB * default / default
- function_46(InhA_delay, default, p30) = p30 * InhA_delay * default / default
- function_47(default, p311) = p311 / default
- function_48(GnRH_R_i, default, p304) = p304 * GnRH_R_i * default / default
- function_49(default, freq, mass) = freq * mass / default
- function_50(FSH_bld, default, p241) = p241 * FSH_bld * default / default
- function_51(Ago_R_a, GnRH_R_a, LH_Pit, default, facLH, p12, p16, p5, p8, p9) = facLH / p12 * (p16 + p5 * ((GnRH_R_a * default + Ago_R_a * default) / p8)^p9 / (1 + ((GnRH_R_a * default + Ago_R_a * default) / p8)^p9)) * LH_Pit * default / default
- function_52(Ago_R_a, FSH_pit, GnRH_R_a, default, facFSH, p12, p17, p18, p20, p28) = facFSH / p12 * (p17 + p28 * ((GnRH_R_a * default + Ago_R_a * default) / p18)^p20 / (1 + ((GnRH_R_a * default + Ago_R_a * default) / p18)^p20)) * FSH_pit * default / default
- function_53(FSH_bld, R_FSH, default, facFSH, p240) = p240 / facFSH * FSH_bld * default * R_FSH * default / default
- function_54(InhA, default, p156) = p156 * InhA * default / default
- function_55(Ago_c, default, p275) = p275 * Ago_c * default / default
- function_56(Ago_R_a, default, p319) = p319 * Ago_R_a * default / default
- function_57(Ago_R_i, default, p320) = p320 * Ago_R_i * default / default
- function_58(Ago_R_i, default, p314) = p314 * Ago_R_i * default / default
- function_59(Ago_c, R_GnRH_a, default, p312) = p312 * R_GnRH_a * default * Ago_c * default / default
- function_60(Ago_R_a, default, p313) = p313 * Ago_R_a * default / default
- function_61(Ago_R_i, default, p315) = p315 * Ago_R_i * default / default
- function_62(Ago_d, default, p274) = p274 * Ago_d * default / default
- function_63(Ago_d, default, p273, p274) = p274 / p273 * Ago_d * default / default
- function_64(Ant_d, default, p474) = p474 * Ant_d / default
- function_65(Ant_d, default, p473, p474) = p474 / p473 * Ant_d / default
- function_66(Ant_c, default, p475) = p475 * Ant_c / default
- function_67(Ant_R, default, p513) = p513 * Ant_R / default
- function_68(Ant_c, R_GnRH_a, default, p512) = p512 * R_GnRH_a * default * Ant_c / default
- function_69(Ant_R, default, p514) = p514 * Ant_R / default
- function_70(Ant_c, default, p476) = p476 * Ant_c / default
- function_71(Ant_p, default, p477) = p477 * Ant_p / default

Parameters
p1 (b_syn_LH) = 7309.92; p2 (k_E2_LH) = 7309.92; p174 (k_AF2_IhB) = 447.467; p173 (b_IhB) = 89.4935; p3 (T_E2_LH) = 192.204; p4 (T_P4_LH) = 2.3708; p6 (n_E2_LH) = 10; p7 (n_P4_LH) = 1; p175 (k_Sc2_IhB) = 134240; p152 (k_AF2_E2) = 2.09451; p158 (b_E2) = 51.5581; p159 (k_AF3_E2) = 9.28
p160 (k_AF4_E2) = 3480.27; p161 (k_PrF_E2) = 0.972; p164 (k_Lut1_E2) = 1713.71; p165 (k_Lut4_E2) = 8675.14; p154 (k_cl_E2) = 5.23501; p168 (b_IhA) = 1.44523; p169 (k_PrF_IhA) = 2.28495; p170 (k_Lut2_IhA) = 28.211; p171 (k_Lut3_IhA) = 216.85; p172 (k_Lut4_IhA) = 114.247; p177 (k_Sc1_IhA) = 60; p178 (k_Lut1_IhA) = 180
p166 (b_P4) = 0.942635; p167 (k_Lut4_P4) = 761.643; p155 (k_cl_P4) = 5.12959; p301 (a_0) = 0.005593; p203 (T_P4_freq) = 1.2; p204 (n_P4_freq) = 2; p205 (T_E2_freq) = 220; p206 (n_E2_freq) = 10; p208 (T_E2_mass_1) = 220; p209 (n_E2_mass_1) = 2; p210 (T_E2_mass_2) = 9.6; p211 (n_E2_mass_2) = 1
p12 (V_blood) = 5; p300 (k_degr_G) = 0.447467; p30 (k_cl_IhAe) = 0.1989; p21 (k_Ih_FSH) = 22129; p22 (T_IhA) = 95.81; p23 (T_IhB) = 70; p24 (n_IhA) = 5; p25 (n_IhB) = 2; p11 (T_freq_FSH) = 10; p13 (n_freq_FSH) = 3; p8 (T_GR_LH) = 0.0003; p9 (n_GR_LH) = 5
p16 (b_rel_LH) = 0.00476025; p5 (k_GR_LH) = 0.190415; p302 (k_on_G) = 322.176; p307 (k_recy_RG) = 32.2176; p306 (k_inter_RG) = 3.22176; p308 (k_degr_RG) = 0.0894935; p311 (k_syn_RG) = 8.94935e-05; p303 (k_off_G) = 644.353; p309 (k_inact_GR) = 32.2176; p310 (k_act_GR) = 3.222; p305 (k_diss_GRi) = 32.2176; p231 (k_cl_LH) = 74.8505
p230 (k_on_LH) = 2.14301; p234 (k_des_LH) = 183.363; p232 (k_recy_LH) = 68.9493; p17 (b_rel_FSH) = 0.0569894; p28 (k_GR_FSH) = 0.272015; p18 (T_GR_FSH) = 0.0003; p20 (n_GR_FSH) = 2; p240 (k_on_FSH) = 3.52891; p242 (k_recy_FSH) = 61.0292; p244 (k_des_FSH) = 138.303; p94 (k_s) = 0.218606; p90 (T_FSH_s) = 3
p91 (n_FSH_s) = 5; p95 (k_cl_s) = 1.34267; p92 (T_P4_s) = 1.2348; p93 (n_P4_s) = 5; p49 (k_AF1) = 3.6618; p48 (T_FSHR_AF1) = 0.608121; p47 (n_FSHR_AF1) = 3; p50 (k_AF1_AF2) = 1.2206; p51 (k_AF2_AF3) = 4.88232; p52 (SF_LHR) = 2.7262; p46 (n_AF2_AF3) = 3.68896; p32 (k_AF3_AF4) = 122.06
p43 (n_AF3_AF4) = 5; p31 (k_AF3_AF3) = 0.12206; p55 (SeF_max) = 10; p33 (k_A42_AF4) = 12.206; p44 (n_AF4) = 2; p34 (k_AF4_PrF) = 332.755; p35 (k_cl_PrF) = 122.06; p45 (n_OvF) = 6; p27 (k_OvF) = 7.98434; p53 (T_PrF_OvF) = 3; p54 (n_PrF_OvF) = 10; p36 (k_cl_OvF) = 12.206
p26 (k_Sc1) = 1.20834; p56 (T_OvF_Sc1) = 0.02; p57 (n_OvF_Sc1) = 10; p37 (k_Sc1_Sc2) = 1.2206; p38 (k_Sc2_Lut1) = 0.958117; p39 (k_Lut1_Lut2) = 0.924736; p83 (T_GR_Lut) = 0.0008; p84 (n_GR_Lut) = 5; p40 (k_Lut2_Lut3) = 0.756766; p41 (k_Lut3_Lut4) = 0.610292; p42 (k_cl_Lut4) = 0.542841; p156 (k_IhA) = 4.28718
p157 (k_cl_IhB) = 172.454; p304 (k_degr_GRi) = 0.00894935; p241 (k_cl_FSH) = 114.247; p80 (m_GR_Lut) = 20; facE2 = 1; facP4 = 1; facLH = 1; facFSH = 1; p202 (f_0) = 16; p201 (m_E2_freq) = 1; p274 (k_A_Ago) = 54.2; p275 (cl_Ago) = 2.65
p273 (V_c_F_Ago) = 38.12; p313 (k_off_Ago) = 644.35; p312 (k_on_Ago) = 322.18; p314 (k_degr_AgoR) = 0.009; p315 (k_diss_AgoR) = 32.22; p319 (k_inact_AgoR) = 32.22; p320 (k_act_AgoR) = 3.22; p269 (t_0_Ago) = 91; p272 (dose_Ago) = 100; p512 (k_on_ant) = 322.18; p513 (k_off_Ant) = 644.35; p514 (k_degr_Ant) = 0.009
p474 (k_A_Ant) = 45.56; p475 (cl_Ant) = 5; p473 (V_c_F_Ant) = 34.9; p476 (k_cp_Ant) = 3.216; p477 (k_pc_Ant) = 4.76; p469 (t_0_Ant) = 34; p472 (dose_Ant) = 500

Events
- ago_admin: when time >= p269, set Ago_d = p272 / default
- ant_admin: when time >= p469, set Ant_d = Ant_d + p472